Organism: Mesorhizobium japonicum (strain LMG 29417 / CECT 9101 / MAFF 303099) (Mesorhizobium loti (strain MAFF 303099))

Sub-pathway: 7,8-dihydroneopterin triphosphate from GTP
Step 1 of 1: GTP cyclohydrolase 1, gene folE (mlr0922), UniProt Q98LQ6, EC 3.5.4.16
  GTP + H2O = 7,8-dihydroneopterin 3'-triphosphate + formate + H(+) [RHEA:17473]
  Evidence for the pathway: by sequence model

Pathway: 7,8-dihydroneopterin triphosphate biosynthesis (cofactor biosynthesis) in Mesorhizobium japonicum (strain LMG 29417 / CECT 9101 / MAFF 303099) (Mesorhizobium loti (strain MAFF 303099)).
